Candidate Homo sapiens genes, from OCR of the figure and alias matching: AANAT, MTNR1B, GAA, OGT, ACE, ASMT
Candidate Mus musculus genes, from OCR of the figure and alias matching: Aanat, Mtnr1b, Gaa, Ogt, cac, act, Ace, Asmt

Caption: (A) Shared inactivating mutations indicate that AANAT (aralkylamine N-acetyltransferase), the first enzyme required to synthesize melatonin, and MTNR1B, one of the two melatonin receptors, were lost in the cetacean stem lineage. Subsequently, the second enzyme ASMT (acetylserotonin O-methyltransferase) and the second receptor MTNR1A were probably independently lost in cetaceans after the split of odontocetes and mysticetes; however, overlapping deletions of the last ASMT coding exon and MTNR1A exon 2 do not exclude the possibility of ancestral gene losses. Visualization as in . All inactivating mutations are shown in figs. S11 to S14. (B) Pathway to synthesize melatonin from serotonin and the main sites of expression of the two melatonin transmembrane receptors.
Paper: Genes lost during the transition from land to water in cetaceans highlight genomic changes associated with aquatic adaptations. Matthias Huelsmann, et al. Sci Adv. 2019 Sep;5(9):eaaw6671. PMC6760925, F5
Pathway figure: Genes lost during the transition from land to water in cetaceans highlight genomic changes associated with aquatic adaptations
